A biochemical reaction

[Equation]
Dihydrofolate + NADP+ <=> Folate + NADPH + H+

[Compounds]
NADPH (C00005, C21H30N7O17P3)
NADP+ (C00006, C21H29N7O17P3)
H+ (C00080, H)
Dihydrofolate (C00415, C19H21N7O6)
Folate (C00504, C19H19N7O6)

[Substrate-product pairs]
NADPH / NADP+ (RC00001)
Dihydrofolate / Folate (RC00158)

[Pathways]
One carbon pool by folate (map00670)
Folate biosynthesis (map00790)
Metabolic pathways (map01100)
Biosynthesis of cofactors (map01240)

The reaction described above: dihydrofolate:NADP+ oxidoreductase
KEGG reaction R02236

[Enzymes]
dihydrofolate reductase (EC 1.5.1.3)

[Orthologs]
dihydrofolate reductase (DHFR, folA, K00287): human DHFR, DHFR2; budding yeast DFR1; E. coli folA
dihydrofolate reductase / thymidylate synthase (DHFR-TS, K13998): Arabidopsis THY-1, AT2G21550, THY-2
dihydrofolate reductase (trimethoprim resistance protein) (dfrA1, dhfr, K18589)
dihydrofolate reductase (trimethoprim resistance protein) (dfrA12, dhfr, K18590)
dihydrofolate reductase (trimethoprim resistance protein) (dfrD, dhfr, K18591)
dihydrofolate reductase (trimethoprim resistance protein) (dfrA10, dfr10, K19643)
dihydrofolate reductase (trimethoprim resistance protein) (dfrA19, dfrA18, K19644)

[Cross-references]
RHEA: 31106
